Organism: not recorded
EC: 5.4.2.8
Copies in the complex: 2

## Function
Involved in the synthesis of the GDP-mannose and dolichol-phosphate-mannose required for a number of critical mannosyl transfer reactions.

## Reactions catalysed
D-Mannose 1-phosphate <=> Mannose 6-phosphate

Enzyme or complex: Phosphomannomutase 1 (Phosphomannomutase, Pmm1, UniProt Q5RK25)